Pathway figure: Microbiology and Biochemistry of Pesticides Biodegradation
Paper: Microbiology and Biochemistry of Pesticides Biodegradation. José Roberto Guerrero Ramírez, et al. Int J Mol Sci. 2023 Nov;24(21). PMC10649977, F10

Caption: Permethrin degradation pathway—adapted and re-drawn from [343]
